Androstane-3,17-diol
organism not stated, Comparative Toxicogenomics Database, MeSH D015113

Interactions in context:
- CYP7B1 protein results in increased metabolism of Androstane-3,17-diol (PMID 16630558)
- HSD17B6 protein results in increased metabolism of Androstane-3,17-diol (PMID 21705451)
